Organism: Corynebacterium diphtheriae (strain ATCC 700971 / NCTC 13129 / Biotype gravis)

Member: Phosphatidylglycerol--prolipoprotein diacylglyceryl transferase, gene lgt (DIP1554), UniProt P60969, EC 2.5.1.145
  L-cysteinyl-[prolipoprotein] + a 1,2-diacyl-sn-glycero-3-phospho-(1'-sn-glycerol) = an S-1,2-diacyl-sn-glyceryl-L-cysteinyl-[prolipoprotein] + sn-glycerol 1-phosphate + H(+) [RHEA:56712]
  Location: Cell membrane; Multi-pass membrane protein
  Function: Catalyzes the transfer of the diacylglyceryl group from phosphatidylglycerol to the sulfhydryl group of the N-terminal cysteine of a prolipoprotein, the first step in the formation of mature lipoproteins.
  Evidence for the pathway: by sequence model

Pathway: lipoprotein biosynthesis (diacylglyceryl transfer) (protein modification) in Corynebacterium diphtheriae (strain ATCC 700971 / NCTC 13129 / Biotype gravis).
